Phylogenetic Analysis of Core Melanin Synthesis Genes Provides Novel Insights Into the Molecular Basis of Albinism in Fish
Phylogenetic Analysis of Core Melanin Synthesis Genes Provides Novel Insights Into the Molecular Basis of Albinism in Fish. Chao Bian, et al. Front Genet. 2021;12:707228. PMC8371935, F1

Melanin synthesis pathway in vertebrates. The tyrosinase family (tyr, tyrp1 and tyrp2) and pmel are essential for melanin synthesis. The melanosomal transporter (slc24a5) and regulatory factor (mitf) are also important for proper melanin synthesis. Red indicates the genes that we analyzed in detail. This figure was modified from a previous report (). Abbreviations: α-MSH, alpha-melanocyte stimulating hormone; creb, cAMP response element binding protein; mc1r, melanocortin receptor; pka, protein kinase A. See other abbreviations in corresponding text.

Text mining of the figure suggests these Homo sapiens genes: MC1R, MITF, TYRP1, PMEL
Text mining of the figure suggests these Mus musculus genes: Mclr, Mc1r, Mitf, Tyrp1, Pmel, oh
